# Btd, biotinidase (Rattus norvegicus)

Lipid-related gene in the LIPID MAPS Proteome Database (LMP013273). Gene ID 306262. UniProt Q5FVF9.

Map Location: 16p16
EC Number: 3.5.1.12
Catalytic Activity: Biotin amide + H(2)O = biotin + NH(3)
Function: Catalytic release of biotin from biocytin, the product of biotin-dependent carboxylases degradation
Similarity: Belongs to the carbon-nitrogen hydrolase superfamily. BTD/VNN family
Similarity: Contains 1 CN hydrolase domain. {ECO:0000255 PROSITE- ProRule:PRU00054}.
Subcellular Location: Secreted, extracellular space .
KEGG pathways: Biotin metabolism; Metabolic pathways; Vitamin digestion and absorption
Reactome pathways: Biotin transport and metabolism; Defective AMN causes hereditary megaloblastic anemia 1; Defective BTD causes biotidinase deficiency; Defective CD320 causes methylmalonic aciduria; Defective CUBN causes hereditary megaloblastic anemia 1; Defective GIF causes intrinsic factor deficiency; Defective HLCS causes multiple carboxylase deficiency; Defective LMBRD1 causes methylmalonic aciduria and homocystinuria type cblF; Defective MMAA causes methylmalonic aciduria type cblA; Defective MMAB causes methylmalonic aciduria type cblB; Defective MMACHC causes methylmalonic aciduria and homocystinuria type cblC; Defective MMADHC causes methylmalonic aciduria and homocystinuria type cblD; Defective MTR causes methylmalonic aciduria and homocystinuria type cblG; Defective MTRR causes methylmalonic aciduria and homocystinuria type cblE; Defective MUT causes methylmalonic aciduria mut type; Defective TCN2 causes hereditary megaloblastic anemia; Defects in biotin (Btn) metabolism; Defects in cobalamin (B12) metabolism; Defects in vitamin and cofactor metabolism; Disease; Metabolism; Metabolism of vitamins and cofactors; Metabolism of water-soluble vitamins and cofactors
GO function: biotinidase activity (IEA)
GO process: biotin metabolic process (IEA)
GO component: apical part of cell (IEA); extracellular space (IEA); extracellular vesicular exosome (IEA); nucleolus (IEA); perikaryon (IEA)
Domains: Biotinidase, eukaryotic; Carbon-nitrogen hydrolase